Reaction: D-mannitol (MNXM1104590) [side 1] + H(+) (MNXM1) [side 2] + N(pros)-phospho-L-histidine residue (MNXM726468) [side 2] = Protein-Histidines (MNXM680853) [side 2] + D-mannitol 1-phosphate (MNXM90126) [side 2]
Mass and charge balanced. Transport between compartments.
Compounds:
- D-mannitol (MNXM1104590; chebi:16899), C6H14O6, charge 0, SMILES OC[C@@H](O)[C@@H](O)[C@H](O)[C@H](O)CO
- H(+) (MNXM1; mnx:PROTON), H, charge 1, SMILES [H+]
- N(pros)-phospho-L-histidine residue (MNXM726468; chebi:64837), C6H6N3O4P*2, charge -2, SMILES [*]N[C@@H](CC1=CN=CN1P(=O)([O-])[O-])C([*])=O
- Protein-Histidines (MNXM680853; seedM:cpd27934), C6H8N3O*2, charge 1, SMILES [*][NH2+][C@@H](CC1=CNC=N1)C([*])=O
- D-mannitol 1-phosphate (MNXM90126; chebi:61381), C6H13O9P, charge -2, SMILES O=P([O-])([O-])OC[C@@H](O)[C@@H](O)[C@H](O)[C@H](O)CO

The same reaction in each source database:
- ModelSEED: D-Mannitol [outside] + PTSH-PHOSPHORYLATED [inside] = D-mannitol, 1-(dihydrogenphosphate) [inside] + Protein-Histidines [inside]

Names: D-mannitol PTS permease; protein-N(pi)-phosphohistidine--D-mannitol phosphotransferase
EC numbers: 2.7.1.197 (protein-N(pi)-phosphohistidine--D-mannitol phosphotransferase)
Source identifiers: ModelSEED rxn44889
MetaNetX MNXR185984
